# VRK3 (VRK serine/threonine kinase 3)

Organism: Homo sapiens
Source: PhosphoSitePlus regulatory sites

Modified sites with a known effect (1):
- S108 phosphorylation: RPPTPKSsPQKTRKS | function: molecular association, regulation; intracellular localization; enzymatic activity, induced | process: apoptosis, inhibited | protein binding: ERK2 (induced) | note: recruitment of phospho-ERK to VHR,  VHR phosphatase activity increased, increased Bak and Bax expression, | PMID 27346674

Protein type: EC 2.7.11.1; KINASE; Kinase, protein; Protein kinase, CK1; Protein kinase, Ser/Thr (non-receptor)
UniProt: Q8IV63
